AVPR2 (arginine vasopressin receptor 2)
Homo sapiens, OmniPath curated transcription factor targets

Targets, with the resources that list them (2):
- ALG3 (ALG3 alpha-1,3- mannosyltransferase): KEGG
- NR4A2 (nuclear receptor subfamily 4 group A member 2): KEGG
